# BBNG_01789 regulon

Organism: Bifidobacterium bifidum NCIMB 41171
Source: RegPrecise 3
Regulator type: Transcription factor
Size: 3 genes in 2 operons
Method: comparative genomics reconstruction; positions are relative to the first gene's start codon

Regulated operons:
- BBNG_01789-GH43. Site: CCTTGTAACCGTTTACATCA at -260 (score 5.3). Genes: BBNG_01789 (BbifN4_010100009055): Predicted transcription regulator of carbohydrate utilization, lacI family; GH43 (BbifN4_010100009050): Putative alpha-L-arabinofuranosidase, GH43 family.
- BbifN4_010100009055. Site: CCTTGTAACCGTTTACATCA at -260 (score 5.3). Genes: BbifN4_010100009055: Transcription regulator, LacI family.

Biological process: Carbohydrate metabolism
Regulator family: LacI
Regulator locus tag: BbifN4_010100009055
Regulog: BBNG_01789 - Bifidobacteriaceae
